A mathematical model

37. PLA2_slash_PLA2_star__minus_Ca_slash_kenz_2: PLA2_slash_PLA2_star__minus_Ca_slash_kenz_slash_kenz_cplx [dendgeom] => AA [dendgeom] + PLA2_slash_PLA2_star__minus_Ca [dendgeom]
   rate = k3 * PLA2_slash_PLA2_star__minus_Ca_slash_kenz_slash_kenz_cplx
   with k3 = 1.5084e-11 litre second^-1
38. MAPK_slash_MAPKK_star__slash_MAPKKtyr_1: MAPK_slash_MAPK [dendgeom] + MAPK_slash_MAPKK_star_ [dendgeom] <=> MAPK_slash_MAPKK_star__slash_MAPKKtyr_slash_MAPKKtyr_cplx [dendgeom]
   rate = k1 * MAPK_slash_MAPK * MAPK_slash_MAPKK_star_ - k2 * MAPK_slash_MAPKK_star__slash_MAPKKtyr_slash_MAPKKtyr_cplx
   with k1 = 4.07264e-12 litre^2 10^-6 mole^-1 second^-1, k2 = 1.5084e-13 litre second^-1
   The actual MAPKK is 2 forms from Seger et al JBC 267:20 14373(1992) Vmax = 150nmol/min/mg From Haystead et al FEBS 306(1):17-22 we get Km=46.6nM for at least one of the phosphs. Putting these together: k3=0.15/sec, scale to get k2=0.6. k1=0.75/46.6nM=2.7e-5
39. MAPK_slash_MAPKK_star__slash_MAPKKtyr_2: MAPK_slash_MAPKK_star__slash_MAPKKtyr_slash_MAPKKtyr_cplx [dendgeom] => MAPK_slash_MAPK_minus_tyr [dendgeom] + MAPK_slash_MAPKK_star_ [dendgeom]
   rate = k3 * MAPK_slash_MAPKK_star__slash_MAPKKtyr_slash_MAPKKtyr_cplx
   with k3 = 3.771e-14 litre second^-1
40. MAPK_slash_MAPKK_star__slash_MAPKKthr_1: MAPK_slash_MAPK_minus_tyr [dendgeom] + MAPK_slash_MAPKK_star_ [dendgeom] <=> MAPK_slash_MAPKK_star__slash_MAPKKthr_slash_MAPKKthr_cplx [dendgeom]
   rate = k1 * MAPK_slash_MAPK_minus_tyr * MAPK_slash_MAPKK_star_ - k2 * MAPK_slash_MAPKK_star__slash_MAPKKthr_slash_MAPKKthr_cplx
   with k1 = 4.07264e-12 litre^2 10^-6 mole^-1 second^-1, k2 = 1.5084e-13 litre second^-1
   Rate consts same as for MAPKKtyr.
41. MAPK_slash_MAPKK_star__slash_MAPKKthr_2: MAPK_slash_MAPKK_star__slash_MAPKKthr_slash_MAPKKthr_cplx [dendgeom] => MAPK_star_ [dendgeom] + MAPK_slash_MAPKK_star_ [dendgeom]
   rate = k3 * MAPK_slash_MAPKK_star__slash_MAPKKthr_slash_MAPKKthr_cplx
   with k3 = 3.771e-14 litre second^-1
42. MAPK_slash_Raf_minus_GTP_minus_Ras_slash_Raf_minus_GTP_minus_Ras_dot_1_1: MAPK_slash_MAPKK [dendgeom] + MAPK_slash_Raf_minus_GTP_minus_Ras [dendgeom] <=> MAPK_slash_Raf_minus_GTP_minus_Ras_slash_Raf_minus_GTP_minus_Ras_dot_1_slash_Raf_minus_GTP_minus_Ras_dot_1_cplx [dendgeom]
   rate = k1 * MAPK_slash_MAPKK * MAPK_slash_Raf_minus_GTP_minus_Ras - k2 * MAPK_slash_Raf_minus_GTP_minus_Ras_slash_Raf_minus_GTP_minus_Ras_dot_1_slash_Raf_minus_GTP_minus_Ras_dot_1_cplx
   with k1 = 1.18513e-12 litre^2 10^-6 mole^-1 second^-1, k2 = 1.5084e-13 litre second^-1
   Kinetics are the same as for the craf_1* activity, ie., k1=5.5e-6, k2=0.42, k3 = 0.105 These are basedo n Force et al PNAS USA 91 1270-1274, 1994., but k1 is scaled up 5x (ie., Km is scaled down 5x to the value used here and for craf_1* activity: Km = 0.1591).
43. MAPK_slash_Raf_minus_GTP_minus_Ras_slash_Raf_minus_GTP_minus_Ras_dot_1_2: MAPK_slash_Raf_minus_GTP_minus_Ras_slash_Raf_minus_GTP_minus_Ras_dot_1_slash_Raf_minus_GTP_minus_Ras_dot_1_cplx [dendgeom] => MAPK_slash_MAPKK_minus_ser [dendgeom] + MAPK_slash_Raf_minus_GTP_minus_Ras [dendgeom]
   rate = k3 * MAPK_slash_Raf_minus_GTP_minus_Ras_slash_Raf_minus_GTP_minus_Ras_dot_1_slash_Raf_minus_GTP_minus_Ras_dot_1_cplx
   with k3 = 3.771e-14 litre second^-1
44. MAPK_slash_Raf_minus_GTP_minus_Ras_slash_Raf_minus_GTP_minus_Ras_dot_2_1: MAPK_slash_MAPKK_minus_ser [dendgeom] + MAPK_slash_Raf_minus_GTP_minus_Ras [dendgeom] <=> MAPK_slash_Raf_minus_GTP_minus_Ras_slash_Raf_minus_GTP_minus_Ras_dot_2_slash_Raf_minus_GTP_minus_Ras_dot_2_cplx [dendgeom]
   rate = k1 * MAPK_slash_MAPKK_minus_ser * MAPK_slash_Raf_minus_GTP_minus_Ras - k2 * MAPK_slash_Raf_minus_GTP_minus_Ras_slash_Raf_minus_GTP_minus_Ras_dot_2_slash_Raf_minus_GTP_minus_Ras_dot_2_cplx
   with k1 = 1.18513e-12 litre^2 10^-6 mole^-1 second^-1, k2 = 1.5084e-13 litre second^-1
   Kinetics are the same as for the craf_1* activity, ie., k1=5.5e-6, k2=0.42, k3 = 0.105 These are basedo n Force et al PNAS USA 91 1270-1274, 1994., but k1 is scaled up 5x (ie., Km is scaled down 5x to the value used here and for craf_1* activity: Km = 0.1591).
45. MAPK_slash_Raf_minus_GTP_minus_Ras_slash_Raf_minus_GTP_minus_Ras_dot_2_2: MAPK_slash_Raf_minus_GTP_minus_Ras_slash_Raf_minus_GTP_minus_Ras_dot_2_slash_Raf_minus_GTP_minus_Ras_dot_2_cplx [dendgeom] => MAPK_slash_MAPKK_star_ [dendgeom] + MAPK_slash_Raf_minus_GTP_minus_Ras [dendgeom]
   rate = k3 * MAPK_slash_Raf_minus_GTP_minus_Ras_slash_Raf_minus_GTP_minus_Ras_dot_2_slash_Raf_minus_GTP_minus_Ras_dot_2_cplx
   with k3 = 3.771e-14 litre second^-1
46. MAPK_slash_Raf_star__minus_GTP_minus_Ras_slash_Raf_star__minus_GTP_minus_Ras_dot_1_1: MAPK_slash_MAPKK [dendgeom] + MAPK_slash_Raf_star__minus_GTP_minus_Ras [dendgeom] <=> MAPK_slash_Raf_star__minus_GTP_minus_Ras_slash_Raf_star__minus_GTP_minus_Ras_dot_1_slash_Raf_star__minus_GTP_minus_Ras_dot_1_cplx [dendgeom]
   rate = k1 * MAPK_slash_MAPKK * MAPK_slash_Raf_star__minus_GTP_minus_Ras - k2 * MAPK_slash_Raf_star__minus_GTP_minus_Ras_slash_Raf_star__minus_GTP_minus_Ras_dot_1_slash_Raf_star__minus_GTP_minus_Ras_dot_1_cplx
   with k1 = 1.18513e-12 litre^2 10^-6 mole^-1 second^-1, k2 = 1.5084e-13 litre second^-1
   Kinetics are the same as for the craf-1* activity, ie., k1=1.1e-6, k2=.42, k3 =0.105 These are based on Force et al PNAS USA 91 1270-1274 1994. These parms cannot reach the observed 4X stim of MAPK. So lets increase the affinity, ie, raise k1 10X to 1.1e-5 Lets take it back down to where it was. Back up to 5X: 5.5e-6
47. MAPK_slash_Raf_star__minus_GTP_minus_Ras_slash_Raf_star__minus_GTP_minus_Ras_dot_1_2: MAPK_slash_Raf_star__minus_GTP_minus_Ras_slash_Raf_star__minus_GTP_minus_Ras_dot_1_slash_Raf_star__minus_GTP_minus_Ras_dot_1_cplx [dendgeom] => MAPK_slash_MAPKK_minus_ser [dendgeom] + MAPK_slash_Raf_star__minus_GTP_minus_Ras [dendgeom]
   rate = k3 * MAPK_slash_Raf_star__minus_GTP_minus_Ras_slash_Raf_star__minus_GTP_minus_Ras_dot_1_slash_Raf_star__minus_GTP_minus_Ras_dot_1_cplx
   with k3 = 3.771e-14 litre second^-1
48. MAPK_slash_Raf_star__minus_GTP_minus_Ras_slash_Raf_star__minus_GTP_minus_Ras_dot_2_1: MAPK_slash_MAPKK_minus_ser [dendgeom] + MAPK_slash_Raf_star__minus_GTP_minus_Ras [dendgeom] <=> MAPK_slash_Raf_star__minus_GTP_minus_Ras_slash_Raf_star__minus_GTP_minus_Ras_dot_2_slash_Raf_star__minus_GTP_minus_Ras_dot_2_cplx [dendgeom]
   rate = k1 * MAPK_slash_MAPKK_minus_ser * MAPK_slash_Raf_star__minus_GTP_minus_Ras - k2 * MAPK_slash_Raf_star__minus_GTP_minus_Ras_slash_Raf_star__minus_GTP_minus_Ras_dot_2_slash_Raf_star__minus_GTP_minus_Ras_dot_2_cplx
   with k1 = 1.18513e-12 litre^2 10^-6 mole^-1 second^-1, k2 = 1.5084e-13 litre second^-1
   Same kinetics as other c-raf activated forms. See Force et al PNAS 91 1270-1274 1994. k1 = 1.1e-6, k2 = .42, k3 = 1.05 raise k1 to 5.5e-6
49. MAPK_slash_Raf_star__minus_GTP_minus_Ras_slash_Raf_star__minus_GTP_minus_Ras_dot_2_2: MAPK_slash_Raf_star__minus_GTP_minus_Ras_slash_Raf_star__minus_GTP_minus_Ras_dot_2_slash_Raf_star__minus_GTP_minus_Ras_dot_2_cplx [dendgeom] => MAPK_slash_MAPKK_star_ [dendgeom] + MAPK_slash_Raf_star__minus_GTP_minus_Ras [dendgeom]
   rate = k3 * MAPK_slash_Raf_star__minus_GTP_minus_Ras_slash_Raf_star__minus_GTP_minus_Ras_dot_2_slash_Raf_star__minus_GTP_minus_Ras_dot_2_cplx
   with k3 = 3.771e-14 litre second^-1
50. Ras_slash_inact_minus_GEF_slash_basal_GEF_activity_1: Ras_slash_GDP_minus_Ras [dendgeom] + Ras_slash_inact_minus_GEF [dendgeom] <=> Ras_slash_inact_minus_GEF_slash_basal_GEF_activity_slash_basal_GEF_activity_cplx [dendgeom]
   rate = k1 * Ras_slash_GDP_minus_Ras * Ras_slash_inact_minus_GEF - k2 * Ras_slash_inact_minus_GEF_slash_basal_GEF_activity_slash_basal_GEF_activity_cplx
   with k1 = 1.24438e-15 litre^2 10^-6 mole^-1 second^-1, k2 = 1.0056e-14 litre second^-1
51. Ras_slash_inact_minus_GEF_slash_basal_GEF_activity_2: Ras_slash_inact_minus_GEF_slash_basal_GEF_activity_slash_basal_GEF_activity_cplx [dendgeom] => Ras_slash_GTP_minus_Ras [dendgeom] + Ras_slash_inact_minus_GEF [dendgeom]
   rate = k3 * Ras_slash_inact_minus_GEF_slash_basal_GEF_activity_slash_basal_GEF_activity_cplx
   with k3 = 2.514e-15 litre second^-1
52. Ras_slash_GEF_star__slash_GEF_star__minus_act_minus_ras_1: Ras_slash_GDP_minus_Ras [dendgeom] + Ras_slash_GEF_star_ [dendgeom] <=> Ras_slash_GEF_star__slash_GEF_star__minus_act_minus_ras_slash_GEF_star__minus_act_minus_ras_cplx [dendgeom]
   rate = k1 * Ras_slash_GDP_minus_Ras * Ras_slash_GEF_star_ - k2 * Ras_slash_GEF_star__slash_GEF_star__minus_act_minus_ras_slash_GEF_star__minus_act_minus_ras_cplx
   with k1 = 2.48886e-14 litre^2 10^-6 mole^-1 second^-1, k2 = 1.0056e-14 litre second^-1
   Kinetics same as GEF-bg-act-ras
53. Ras_slash_GEF_star__slash_GEF_star__minus_act_minus_ras_2: Ras_slash_GEF_star__slash_GEF_star__minus_act_minus_ras_slash_GEF_star__minus_act_minus_ras_cplx [dendgeom] => Ras_slash_GTP_minus_Ras [dendgeom] + Ras_slash_GEF_star_ [dendgeom]
   rate = k3 * Ras_slash_GEF_star__slash_GEF_star__minus_act_minus_ras_slash_GEF_star__minus_act_minus_ras_cplx
   with k3 = 2.514e-15 litre second^-1
54. Ras_slash_GAP_slash_GAP_minus_inact_minus_ras_1: Ras_slash_GTP_minus_Ras [dendgeom] + Ras_slash_GAP [dendgeom] <=> Ras_slash_GAP_slash_GAP_minus_inact_minus_ras_slash_GAP_minus_inact_minus_ras_cplx [dendgeom]
   rate = k1 * Ras_slash_GTP_minus_Ras * Ras_slash_GAP - k2 * Ras_slash_GAP_slash_GAP_minus_inact_minus_ras_slash_GAP_minus_inact_minus_ras_cplx
   with k1 = 6.22031e-12 litre^2 10^-6 mole^-1 second^-1, k2 = 5.028e-12 litre second^-1
   From Eccleston et al JBC 268(36)pp27012-19 get Kd < 2uM, kcat - 10/sec From Martin et al Cell 63 843-849 1990 get Kd ~ 250 nM, kcat = 20/min I will go with the Eccleston figures as there are good error bars (10%). In general the values are reasonably close. k1 = 1.666e-3/sec, k2 = 1000/sec, k3 = 10/sec (note k3 is rate-limiting) 5 Nov 2002: Changed ratio term to 4 from 100. Now we have k1=8.25e-5; k2=40, k3=10. k3 is still rate-limiting.
55. Ras_slash_GAP_slash_GAP_minus_inact_minus_ras_2: Ras_slash_GAP_slash_GAP_minus_inact_minus_ras_slash_GAP_minus_inact_minus_ras_cplx [dendgeom] => Ras_slash_GDP_minus_Ras [dendgeom] + Ras_slash_GAP [dendgeom]
   rate = k3 * Ras_slash_GAP_slash_GAP_minus_inact_minus_ras_slash_GAP_minus_inact_minus_ras_cplx
   with k3 = 1.257e-12 litre second^-1
56. Ras_slash_CaM_minus_GEF_slash_CaM_minus_GEF_minus_act_minus_ras_1: Ras_slash_GDP_minus_Ras [dendgeom] + Ras_slash_CaM_minus_GEF [dendgeom] <=> Ras_slash_CaM_minus_GEF_slash_CaM_minus_GEF_minus_act_minus_ras_slash_CaM_minus_GEF_minus_act_minus_ras_cplx [dendgeom]
   rate = k1 * Ras_slash_GDP_minus_Ras * Ras_slash_CaM_minus_GEF - k2 * Ras_slash_CaM_minus_GEF_slash_CaM_minus_GEF_minus_act_minus_ras_slash_CaM_minus_GEF_minus_act_minus_ras_cplx
   with k1 = 1.24448e-13 litre^2 10^-6 mole^-1 second^-1, k2 = 5.028e-14 litre second^-1
   Kinetics same as GEF-bg_act-ras
57. Ras_slash_CaM_minus_GEF_slash_CaM_minus_GEF_minus_act_minus_ras_2: Ras_slash_CaM_minus_GEF_slash_CaM_minus_GEF_minus_act_minus_ras_slash_CaM_minus_GEF_minus_act_minus_ras_cplx [dendgeom] => Ras_slash_GTP_minus_Ras [dendgeom] + Ras_slash_CaM_minus_GEF [dendgeom]
   rate = k3 * Ras_slash_CaM_minus_GEF_slash_CaM_minus_GEF_minus_act_minus_ras_slash_CaM_minus_GEF_minus_act_minus_ras_cplx
   with k3 = 1.257e-14 litre second^-1
58. PKC_minus_active_slash_PKC_minus_act_minus_raf_1: MAPK_slash_craf_minus_1 [dendgeom] + PKC_minus_active [dendgeom] <=> PKC_minus_active_slash_PKC_minus_act_minus_raf_slash_PKC_minus_act_minus_raf_cplx [dendgeom]
   rate = k1 * MAPK_slash_craf_minus_1 * PKC_minus_active - k2 * PKC_minus_active_slash_PKC_minus_act_minus_raf_slash_PKC_minus_act_minus_raf_cplx
   with k1 = 3.77098e-14 litre^2 10^-6 mole^-1 second^-1, k2 = 2.0112e-12 litre second^-1
   Rate consts from Chen et al Biochem 32, 1032 (1993) k3 = k2 = 4 k1 = 9e-5 recalculated gives 1.666e-5, which is not very different. Looks like k3 is rate-limiting in this case: there is a huge amount of craf locked up in the enz complex. Let us assume a 10x higher Km, ie, lower affinity. k1 drops by 10x. Also changed k2 to 4x k3. Lowerd k1 to 1e-6 to balance 10X DAG sensitivity of PKC
59. PKC_minus_active_slash_PKC_minus_act_minus_raf_2: PKC_minus_active_slash_PKC_minus_act_minus_raf_slash_PKC_minus_act_minus_raf_cplx [dendgeom] => MAPK_slash_craf_minus_1_star_ [dendgeom] + PKC_minus_active [dendgeom]
   rate = k3 * PKC_minus_active_slash_PKC_minus_act_minus_raf_slash_PKC_minus_act_minus_raf_cplx
   with k3 = 5.028e-13 litre second^-1
60. PKC_minus_active_slash_PKC_minus_inact_minus_GAP_1: Ras_slash_GAP [dendgeom] + PKC_minus_active [dendgeom] <=> PKC_minus_active_slash_PKC_minus_inact_minus_GAP_slash_PKC_minus_inact_minus_GAP_cplx [dendgeom]
   rate = k1 * Ras_slash_GAP * PKC_minus_active - k2 * PKC_minus_active_slash_PKC_minus_inact_minus_GAP_slash_PKC_minus_inact_minus_GAP_cplx
   with k1 = 7.54205e-13 litre^2 10^-6 mole^-1 second^-1, k2 = 2.0112e-12 litre second^-1
   Rate consts copied from PCK-act-raf This reaction inactivates GAP. The idea is from the Boguski and McCormick review.
61. PKC_minus_active_slash_PKC_minus_inact_minus_GAP_2: PKC_minus_active_slash_PKC_minus_inact_minus_GAP_slash_PKC_minus_inact_minus_GAP_cplx [dendgeom] => Ras_slash_GAP_star_ [dendgeom] + PKC_minus_active [dendgeom]
   rate = k3 * PKC_minus_active_slash_PKC_minus_inact_minus_GAP_slash_PKC_minus_inact_minus_GAP_cplx
   with k3 = 5.028e-13 litre second^-1
62. PKC_minus_active_slash_PKC_minus_act_minus_GEF_1: Ras_slash_inact_minus_GEF [dendgeom] + PKC_minus_active [dendgeom] <=> PKC_minus_active_slash_PKC_minus_act_minus_GEF_slash_PKC_minus_act_minus_GEF_cplx [dendgeom]
   rate = k1 * Ras_slash_inact_minus_GEF * PKC_minus_active - k2 * PKC_minus_active_slash_PKC_minus_act_minus_GEF_slash_PKC_minus_act_minus_GEF_cplx
   with k1 = 7.54205e-13 litre^2 10^-6 mole^-1 second^-1, k2 = 2.0112e-12 litre second^-1
   Rate consts from PKC-act-raf. This reaction activates GEF. It can lead to at least 2X stim of ras, and a 2X stim of MAPK over and above that obtained via direct phosph of c-raf. Note that it is a push-pull reaction, and there is also a contribution through the phosphorylation and inactivation of GAPs. The original PKC-act-raf rate consts are too fast. We lower K1 by 10 X
63. PKC_minus_active_slash_PKC_minus_act_minus_GEF_2: PKC_minus_active_slash_PKC_minus_act_minus_GEF_slash_PKC_minus_act_minus_GEF_cplx [dendgeom] => Ras_slash_GEF_star_ [dendgeom] + PKC_minus_active [dendgeom]
   rate = k3 * PKC_minus_active_slash_PKC_minus_act_minus_GEF_slash_PKC_minus_act_minus_GEF_cplx
   with k3 = 5.028e-13 litre second^-1
64. MAPK_star__slash_MAPK_star__1: PLA2_slash_PLA2_minus_cytosolic [dendgeom] + MAPK_star_ [dendgeom] <=> MAPK_star__slash_MAPK_star__slash_MAPK_star__cplx [dendgeom]
   rate = k1 * PLA2_slash_PLA2_minus_cytosolic * MAPK_star_ - k2 * MAPK_star__slash_MAPK_star__slash_MAPK_star__cplx
   with k1 = 2.45122e-13 litre^2 10^-6 mole^-1 second^-1, k2 = 5.028e-12 litre second^-1
   Km = 25uM @ 50 uM ATP and 1mg/ml MBP (huge XS of substrate) Vmax = 4124 pmol/min/ml at a conc of 125 pmol/ml of enz, so: k3 = .5/sec (rate limiting) k1 = (k2 + k3)/Km = (.5 + 0)/(25*6e5) = 2e-8 (#/cell)^-1 #s from Sanghera et al JBC 265 pp 52 , 1990. From Nemenoff et al JBC 268(3):1960-1964 - using Sanghera\'s 1e-4 ratio of MAPK to protein, we get k3 = 7/sec from 1000 pmol/min/mg fig 5
65. MAPK_star__slash_MAPK_star__2: MAPK_star__slash_MAPK_star__slash_MAPK_star__cplx [dendgeom] => PLA2_slash_PLA2_star_ [dendgeom] + MAPK_star_ [dendgeom]
   rate = k3 * MAPK_star__slash_MAPK_star__slash_MAPK_star__cplx
   with k3 = 1.257e-12 litre second^-1
66. MAPK_star__slash_MAPK_star__minus_feedback_1: MAPK_slash_craf_minus_1_star_ [dendgeom] + MAPK_star_ [dendgeom] <=> MAPK_star__slash_MAPK_star__minus_feedback_slash_MAPK_star__minus_feedback_cplx [dendgeom]
   rate = k1 * MAPK_slash_craf_minus_1_star_ * MAPK_star_ - k2 * MAPK_star__slash_MAPK_star__minus_feedback_slash_MAPK_star__minus_feedback_cplx
   with k1 = 2.45122e-13 litre^2 10^-6 mole^-1 second^-1, k2 = 5.028e-12 litre second^-1
   Ueki et al JBC 269(22):15756-15761 show the presence of this step, but not the rate consts, which are derived from Sanghera et al JBC 265(1):52-57, 1990, see the deriv in the MAPK* notes.
67. MAPK_star__slash_MAPK_star__minus_feedback_2: MAPK_star__slash_MAPK_star__minus_feedback_slash_MAPK_star__minus_feedback_cplx [dendgeom] => MAPK_slash_craf_minus_1_star__star_ [dendgeom] + MAPK_star_ [dendgeom]
   rate = k3 * MAPK_star__slash_MAPK_star__minus_feedback_slash_MAPK_star__minus_feedback_cplx
   with k3 = 1.257e-12 litre second^-1
68. MKP_minus_1_slash_MKP1_minus_tyr_minus_deph_1: MAPK_slash_MAPK_minus_tyr [dendgeom] + MKP_minus_1 [dendgeom] <=> MKP_minus_1_slash_MKP1_minus_tyr_minus_deph_slash_MKP1_minus_tyr_minus_deph_cplx [dendgeom]
   rate = k1 * MAPK_slash_MAPK_minus_tyr * MKP_minus_1 - k2 * MKP_minus_1_slash_MKP1_minus_tyr_minus_deph_slash_MKP1_minus_tyr_minus_deph_cplx
   with k1 = 1.88554e-11 litre^2 10^-6 mole^-1 second^-1, k2 = 2.0112e-12 litre second^-1
   The original kinetics have been modified to obey the k2 = 4 * k3 rule, while keeping kcat and Km fixed. As noted in the NOTES, the only constraining data point is the time course of MAPK dephosphorylation, which this model satisfies. It would be nice to have more accurate estimates of rate consts and MKP-1 levels from the literature. Effective Km : 67 nM kcat = 1.43 umol/min/mg
69. MKP_minus_1_slash_MKP1_minus_tyr_minus_deph_2: MKP_minus_1_slash_MKP1_minus_tyr_minus_deph_slash_MKP1_minus_tyr_minus_deph_cplx [dendgeom] => MAPK_slash_MAPK [dendgeom] + MKP_minus_1 [dendgeom]
   rate = k3 * MKP_minus_1_slash_MKP1_minus_tyr_minus_deph_slash_MKP1_minus_tyr_minus_deph_cplx
   with k3 = 5.028e-13 litre second^-1
70. MKP_minus_1_slash_MKP1_minus_thr_minus_deph_1: MAPK_star_ [dendgeom] + MKP_minus_1 [dendgeom] <=> MKP_minus_1_slash_MKP1_minus_thr_minus_deph_slash_MKP1_minus_thr_minus_deph_cplx [dendgeom]
   rate = k1 * MAPK_star_ * MKP_minus_1 - k2 * MKP_minus_1_slash_MKP1_minus_thr_minus_deph_slash_MKP1_minus_thr_minus_deph_cplx
   with k1 = 1.88554e-11 litre^2 10^-6 mole^-1 second^-1, k2 = 2.0112e-12 litre second^-1
   See MKP1-tyr-deph
71. MKP_minus_1_slash_MKP1_minus_thr_minus_deph_2: MKP_minus_1_slash_MKP1_minus_thr_minus_deph_slash_MKP1_minus_thr_minus_deph_cplx [dendgeom] => MAPK_slash_MAPK_minus_tyr [dendgeom] + MKP_minus_1 [dendgeom]
   rate = k3 * MKP_minus_1_slash_MKP1_minus_thr_minus_deph_slash_MKP1_minus_thr_minus_deph_cplx
   with k3 = 5.028e-13 litre second^-1
72. PPhosphatase2A_slash_craf_minus_deph_1: MAPK_slash_craf_minus_1_star_ [dendgeom] + PPhosphatase2A [dendgeom] <=> PPhosphatase2A_slash_craf_minus_deph_slash_craf_minus_deph_cplx [dendgeom]
   rate = k1 * MAPK_slash_craf_minus_1_star_ * PPhosphatase2A - k2 * PPhosphatase2A_slash_craf_minus_deph_slash_craf_minus_deph_cplx
   with k1 = 2.40856e-13 litre^2 10^-6 mole^-1 second^-1, k2 = 3.0168e-12 litre second^-1
   See parent PPhosphatase2A for parms
73. PPhosphatase2A_slash_craf_minus_deph_2: PPhosphatase2A_slash_craf_minus_deph_slash_craf_minus_deph_cplx [dendgeom] => MAPK_slash_craf_minus_1 [dendgeom] + PPhosphatase2A [dendgeom]
   rate = k3 * PPhosphatase2A_slash_craf_minus_deph_slash_craf_minus_deph_cplx
   with k3 = 7.542e-13 litre second^-1
74. PPhosphatase2A_slash_MAPKK_minus_deph_1: MAPK_slash_MAPKK_star_ [dendgeom] + PPhosphatase2A [dendgeom] <=> PPhosphatase2A_slash_MAPKK_minus_deph_slash_MAPKK_minus_deph_cplx [dendgeom]
   rate = k1 * MAPK_slash_MAPKK_star_ * PPhosphatase2A - k2 * PPhosphatase2A_slash_MAPKK_minus_deph_slash_MAPKK_minus_deph_cplx
   with k1 = 2.40856e-13 litre^2 10^-6 mole^-1 second^-1, k2 = 3.0168e-12 litre second^-1
   See: Kyriakis et al Nature 358 pp 417-421 1992 Ahn et al Curr Op Cell Biol 4:992-999 1992 for this pathway. See parent PPhosphatase2A for parms.
75. PPhosphatase2A_slash_MAPKK_minus_deph_2: PPhosphatase2A_slash_MAPKK_minus_deph_slash_MAPKK_minus_deph_cplx [dendgeom] => MAPK_slash_MAPKK_minus_ser [dendgeom] + PPhosphatase2A [dendgeom]
   rate = k3 * PPhosphatase2A_slash_MAPKK_minus_deph_slash_MAPKK_minus_deph_cplx
   with k3 = 7.542e-13 litre second^-1
76. PPhosphatase2A_slash_MAPKK_minus_deph_minus_ser_1: MAPK_slash_MAPKK_minus_ser [dendgeom] + PPhosphatase2A [dendgeom] <=> PPhosphatase2A_slash_MAPKK_minus_deph_minus_ser_slash_MAPKK_minus_deph_minus_ser_cplx [dendgeom]
   rate = k1 * MAPK_slash_MAPKK_minus_ser * PPhosphatase2A - k2 * PPhosphatase2A_slash_MAPKK_minus_deph_minus_ser_slash_MAPKK_minus_deph_minus_ser_cplx
   with k1 = 2.40856e-13 litre^2 10^-6 mole^-1 second^-1, k2 = 3.0168e-12 litre second^-1
77. PPhosphatase2A_slash_MAPKK_minus_deph_minus_ser_2: PPhosphatase2A_slash_MAPKK_minus_deph_minus_ser_slash_MAPKK_minus_deph_minus_ser_cplx [dendgeom] => MAPK_slash_MAPKK [dendgeom] + PPhosphatase2A [dendgeom]
   rate = k3 * PPhosphatase2A_slash_MAPKK_minus_deph_minus_ser_slash_MAPKK_minus_deph_minus_ser_cplx
   with k3 = 7.542e-13 litre second^-1
78. PPhosphatase2A_slash_craf_star__star__minus_deph_1: MAPK_slash_craf_minus_1_star__star_ [dendgeom] + PPhosphatase2A [dendgeom] <=> PPhosphatase2A_slash_craf_star__star__minus_deph_slash_craf_star__star__minus_deph_cplx [dendgeom]
   rate = k1 * MAPK_slash_craf_minus_1_star__star_ * PPhosphatase2A - k2 * PPhosphatase2A_slash_craf_star__star__minus_deph_slash_craf_star__star__minus_deph_cplx
   with k1 = 2.40856e-13 litre^2 10^-6 mole^-1 second^-1, k2 = 3.0168e-12 litre second^-1
   Ueki et al JBC 269(22) pp 15756-15761 1994 show hyperphosphorylation of craf, so this is there to dephosphorylate it. Identity of phosphatase is not known to me, but it may be PP2A like the rest, so I have made it so.
79. PPhosphatase2A_slash_craf_star__star__minus_deph_2: PPhosphatase2A_slash_craf_star__star__minus_deph_slash_craf_star__star__minus_deph_cplx [dendgeom] => MAPK_slash_craf_minus_1_star_ [dendgeom] + PPhosphatase2A [dendgeom]
   rate = k3 * PPhosphatase2A_slash_craf_star__star__minus_deph_slash_craf_star__star__minus_deph_cplx
   with k3 = 7.542e-13 litre second^-1

Rules and equations
- PKC_minus_active = PKC_slash_PKC_minus_DAG_minus_AA_star_ + PKC_slash_PKC_minus_Ca_minus_memb_star_ + PKC_slash_PKC_minus_Ca_minus_AA_star_ + PKC_slash_PKC_minus_DAG_minus_memb_star_ + PKC_slash_PKC_minus_basal_star_ + PKC_slash_PKC_minus_AA_star_

This is Ajay_Bhalla_2007_Bistable (BioModels MODEL9147091146).

Publication: PMID 19404460 (part 2 of 2)